# dTDP-L-dihydrostreptose:streptidine-6-phosphate dihydrostreptosyltransferase
KEGG reaction R04222

Equation
dTDP-L-dihydrostreptose + Streptidine 6-phosphate <=> dTDP + O-(1->4)-alpha-L-Dihydrostreptosyl-streptidine 6-phosphate

Compounds
* dTDP (C00363, C10H16N2O11P2)
* Streptidine 6-phosphate (C01121, C8H19N6O7P)
* dTDP-L-dihydrostreptose (C03442, C16H26N2O15P2)
* O-(1->4)-alpha-L-Dihydrostreptosyl-streptidine 6-phosphate (C04767, C14H29N6O11P)

Substrate-product pairs
* dTDP / dTDP-L-dihydrostreptose (RC00005)
* Streptidine 6-phosphate / O-(1->4)-alpha-L-Dihydrostreptosyl-streptidine 6-phosphate (RC00049)

Pathways
* Streptomycin biosynthesis (map00521)
* Metabolic pathways (map01100)
* Biosynthesis of secondary metabolites (map01110)

Enzymes
* dTDP-dihydrostreptose---streptidine-6-phosphate dihydrostreptosyltransferase (EC 2.4.2.27)

Orthologs
* dTDP-dihydrostreptose-streptidine-6-phosphate dihydrostreptosyltransferase (K04341)

Cross-references
* RHEA: 24395
